A compound

## Properties
* Formula: C11H12N2O
* Exact mass: 188.0950
* Mol weight: 188.23

## Reactions
* Anthranilate + 1-Pyrroline <=> this compound (R08477)
* N-Acetylanthranilate + L-Aspartate <=> this compound (R08478)

## Pathways
* Biosynthesis of various alkaloids (map00996)
* Biosynthesis of alkaloids derived from shikimate pathway (map01063)

## Classification
* Phytochemical compounds > Alkaloids > Alkaloids derived from tryptophan and anthranilic acid > Quinazoline alkaloids

This compound is Peganine.
KEGG compound C10733
Also called: Vasicine

## Cross-references
* CAS: 6159-55-3
* PubChem: 12916
* ChEBI: 7949
* KNApSAcK: C00002191 C00026252
* J-GLOBAL: J8.351H
